Pathway: 7-cyano-7-deazaguanine biosynthesis
Organism: Staphylococcus aureus (strain JH1)

Class: Purine metabolism

Member: 7-cyano-7-deazaguanine synthase, gene queC (SaurJH1_0752), UniProt A6TZJ0, EC 6.3.4.20
  7-carboxy-7-carbaguanine + NH4(+) + 2 ATP => 7-cyano-7-carbaguanine + 2 AMP + 2 diphosphate + 2 H(+) [RHEA:27982]
  7-carboxy-7-carbaguanine + ATP + H(+) => 7-carboxyadenylyl-7-carbaguanine + diphosphate [RHEA:85175]
  7-carboxyadenylyl-7-carbaguanine + NH4(+) => 7-amido-7-carbaguanine + AMP + 2 H(+) [RHEA:85179]
  7-amido-7-carbaguanine + ATP => 7-iminomethyladenylyl-7-carbaguanine + diphosphate [RHEA:85183]
  7-iminomethyladenylyl-7-carbaguanine => 7-cyano-7-carbaguanine + AMP + H(+) [RHEA:85187]
  Cofactors: Zn(2+)
  Function: Catalyzes the ATP-dependent conversion of 7-carboxy-7-deazaguanine (CDG) to 7-cyano-7-deazaguanine (preQ(0)).
  Evidence for the pathway: by sequence model
